CPEB3
Organism: Homo sapiens
Identifier: Q8NE35
Protein name: Cytoplasmic polyadenylation element-binding protein 3

Regulation collected from pathway and interaction resources:
1. NEURL1 (E3 ubiquitin-protein ligase NEURL1) activates CPEB3 [SIGNOR; PMID 22153079]
2. AR (Androgen receptor) regulates transcription of CPEB3 [HTRIdb; PMID 20610535]
3. FOXP3 (Forkhead box protein P3) regulates transcription of CPEB3 [HTRIdb; PMID 20554955]
4. hsa-let-7b-5p targets the mRNA of CPEB3 [miRTarBase; PMID 22995917]
5. hsa-miR-26a-5p targets the mRNA of CPEB3 [miRTarBase; PMID 20660482]
6. hsa-miR-27a* targets the mRNA of CPEB3 [miRTarBase; PMID 33052608]
7. hsa-miR-29a-3p targets the mRNA of CPEB3 [miRTarBase; PMID 20660482]
8. hsa-miR-9 targets the mRNA of CPEB3 [miRTarBase; PMID 35805200]

Intercellular roles and location: intracellular